Ortholog: box C/D snoRNA protein 1
KEGG ortholog K27833
Symbol: ZNHIT6

Functional classification
- KEGG Orthology (KO) > Brite Hierarchies > Protein families: genetic information processing > Ribosome biogenesis
- Ribosome biogenesis > Eukaryotic type > Sno RNPs > Box C/D snoRNPs

Genes in model organisms
- Homo sapiens (human): ZNHIT6
- Mus musculus (house mouse): Znhit6
- Drosophila melanogaster (fruit fly): CG1463
- Caenorhabditis elegans (nematode): zhit-3
- Saccharomyces cerevisiae (budding yeast): BCD1
- Arabidopsis thaliana (thale cress): AT1G04945
- Rattus norvegicus (rat): Znhit6
- Danio rerio (zebrafish): znhit6
- Oryza sativa japonica (Japanese rice): 4324552

Cross-references
- GO: 0001094

References
- McKeegan KS et al. A dynamic scaffold of pre-snoRNP factors facilitates human box C/D snoRNP assembly. Mol Cell Biol 27:6782-93 (2007) PMID:17636026
